Organism: Streptococcus pneumoniae (strain P1031)

Sub-pathway: carbamoyl phosphate from bicarbonate
Step 1 of 1: Carbamoyl phosphate synthase large chain, gene carB (SPP_1313), UniProt C1CL09, EC 6.3.4.16, 6.3.5.5
  hydrogencarbonate + L-glutamine + 2 ATP + H2O = carbamoyl phosphate + L-glutamate + 2 ADP + phosphate + 2 H(+) [RHEA:18633]
  hydrogencarbonate + NH4(+) + 2 ATP = carbamoyl phosphate + 2 ADP + phosphate + 2 H(+) [RHEA:18029]
  Cofactors: Mg(2+), Mn(2+)
  Evidence for the pathway: by sequence model

Pathway: L-arginine biosynthesis (amino-acid biosynthesis) in Streptococcus pneumoniae (strain P1031).
